Causal activity model. Organism: Danio rerio.

1. activity of ush2a [mutant phenotype: PMID 31998945]
   is causally upstream of or within retinal rod cell development [mutant phenotype: PMID 31998945]
2. activity of ush2a [mutant phenotype: PMID 31998945]
   is causally upstream of or within retinal cone cell development [mutant phenotype: PMID 31998945]
3. activity of ush2a [mutant phenotype: PMID 31998945]
   is causally upstream of or within inner ear development [mutant phenotype: PMID 31998945]
4. activity of ush2a [mutant phenotype: PMID 31998945]
   is causally upstream of or within regulation of autophagy [mutant phenotype: PMID 31998945]
Other statements:
- molecular_function
- retinal cone cell development
- retinal rod cell development
- ush2a

Gene products: ush2a

Model: Retinal rod and cone cell development enabled by ush2a Drer